AKR1B1: innate immunity interactions
Curated in InnateDB. Organism: Homo sapiens.

- NFAT5 transcriptionally up-regulates AKR1B1 (transcriptional regulation; AKR1B1 DNA). electrophoretic mobility supershift assay, mononuclear cell, peripheral blood, PMID 16644704